L-methionine biosynthesis via salvage pathway in Pseudomonas putida (strain ATCC 700007 / DSM 6899 / JCM 31910 / BCRC 17059 / LMG 24140 / F1)

Class: Amino-acid biosynthesis

Sub-pathway: L-methionine from S-methyl-5-thio-alpha-D-ribose 1-phosphate
Step 1 of 6: Methylthioribose-1-phosphate isomerase, gene mtnA (Pput_3948), UniProt A5W7G2, EC 5.3.1.23
  5-(methylsulfanyl)-alpha-D-ribose 1-phosphate = 5-(methylsulfanyl)-D-ribulose 1-phosphate [RHEA:19989]
  Evidence for the pathway: by sequence model
